lipoyl-dependent peroxiredoxin
KEGG ortholog K04063
Symbol: osmC, ohr
EC: 1.11.1.28

[Functional classification]
- KEGG Orthology (KO) > Not Included in Pathway or Brite > Unclassified: metabolism > Enzymes with EC numbers
- Enzymes > 1. Oxidoreductases > 1.11  Acting on a peroxide as acceptor > 1.11.1  Peroxidases > 1.11.1.28  lipoyl-dependent peroxiredoxin

[Genes in model organisms]
- Escherichia coli K-12 MG1655: osmC
- Bacillus subtilis subsp. subtilis 168: ohrA, ohrB
- Pseudomonas aeruginosa PAO1: osmC, ohr

[Cross-references]
- COG: COG1764

[References]
- Weber A et al. Time-dependent proteome alterations under osmotic stress during aerobic and anaerobic growth in Escherichia coli. J Bacteriol 188:7165-75 (2006) doi:10.1128/JB.00508-06
- Cussiol JR et al. Ohr (organic hydroperoxide resistance protein) possesses a previously undescribed activity, lipoyl-dependent peroxidase. J Biol Chem 285:21943-50 (2010) doi:10.1074/jbc.M110.117283
